cloperastine
Homo sapiens, Comparative Toxicogenomics Database, MeSH C040282

Cloperastine results in decreased activity of protein:
- KCNH2 (PMID 28551711)
